Organism: Clostridioides difficile (strain 630) (Peptoclostridium difficile)

Sub-pathway: (S)-dihydroorotate from bicarbonate
Step 2 of 3: Aspartate carbamoyltransferase catalytic subunit, gene pyrB (CD630_01840), UniProt Q18CS8, EC 2.1.3.2
  carbamoyl phosphate + L-aspartate = N-carbamoyl-L-aspartate + phosphate + H(+) [RHEA:20013]
  Function: Catalyzes the condensation of carbamoyl phosphate and aspartate to form carbamoyl aspartate and inorganic phosphate, the committed step in the de novo pyrimidine nucleotide biosynthesis pathway.
  Evidence for the pathway: by sequence model
Step 3 of 3: Dihydroorotase, gene pyrC (CD630_15260), UniProt Q18C47, EC 3.5.2.3
  (S)-dihydroorotate + H2O = N-carbamoyl-L-aspartate + H(+) [RHEA:24296]
  Cofactors: Zn(2+)
  Evidence for the pathway: by sequence model

Sub-pathway: orotate from (S)-dihydroorotate (NAD(+) route)
Step 1 of 1: Dihydroorotate dehydrogenase B (NAD(+)), catalytic subunit, gene pyrD (CD630_01860), UniProt Q18CS6, EC 1.3.1.14
  (S)-dihydroorotate + NAD(+) = orotate + NADH + H(+) [RHEA:13513]
  Cofactors: FMN
  Location: Cytoplasm

Sub-pathway: UMP from orotate
Step 1 of 2: Orotate phosphoribosyltransferase, gene pyrE (CD630_01870), UniProt Q18CS5, EC 2.4.2.10
  orotidine 5'-phosphate + diphosphate = orotate + 5-phospho-alpha-D-ribose 1-diphosphate [RHEA:10380]
  Cofactors: Mg(2+)
  Function: Catalyzes the transfer of a ribosyl phosphate group from 5-phosphoribose 1-diphosphate to orotate, leading to the formation of orotidine monophosphate (OMP).
  Evidence for the pathway: by sequence model

Pathway: UMP biosynthesis via de novo pathway (pyrimidine metabolism) in Clostridioides difficile (strain 630) (Peptoclostridium difficile).
